pathway: Glycerolipid metabolism

ModelSEED model template for core metabolism, version 6. Each reaction is followed by the functional roles that bring it into a model.

NAD + Glycerol <=> NADH + H+ + D-Glyceraldehyde (rxn00763; conditional)
  requires: Alcohol dehydrogenase (EC 1.1.1.1)
ATP + Glycerol => ADP + H+ + Glycerol-3-phosphate (rxn00615; conditional)
  requires: Glycerol kinase (EC 2.7.1.30)
NAD + Glycerol <=> NADH + H+ + Glycerone (rxn00762; conditional)
  requires: Glycerol dehydrogenase (EC 1.1.1.6)